Inhibition of DEPTOR by phosphatidic acid (Human)
GO-CAM causal activity model. Organism: Homo sapiens.

Steps, upstream to downstream:
1. protein serine/threonine kinase inhibitor activity, enabled by DEPTOR [direct assay: PMID 22017875, PMID 22017876]
   input: MTOR [PMID 22017875]
   occurs in: lysosomal membrane [PMID 25936805]
   part of: positive regulation of autophagy (part of negative regulation of TORC1 signaling) [PMID 22017875, PMID 22017876]
   small-molecule inhibitor (-): 1,2-diacyl-sn-glycerol 3-phosphate(2-)
   directly negatively regulates (-) step 2 (MTOR protein serine/threonine kinase activity) [direct assay: PMID 22017875, PMID 22017876]
2. protein serine/threonine kinase activity, enabled by MTOR [direct assay: PMID 12087098, PMID 29750193]
   input: ULK1 [PMID 32561715]
   occurs in: lysosomal membrane [PMID 30956113]
   part of: TORC1 signaling (part of negative regulation of autophagy (part of cellular response to nutrient levels)) [PMID 12087098]
   directly negatively regulates (-) step 3 (ULK1 protein serine/threonine kinase activity) [direct assay: PMID 12087098, PMID 29750193]
3. protein serine/threonine kinase activity, enabled by ULK1 [direct assay: PMID 25891078]
   input: ATG14 [PMID 27046250]; AMBRA1 [PMID 20921139]; BECN1 [PMID 23685627]
   occurs in: omegasome membrane [PMID 22885598]
   part of: autophagosome assembly [PMID 28890335]
4. D-type glycerophospholipase activity, enabled by PLD1 [direct assay: PMID 25936805]
   output: 1,2-diacyl-sn-glycerol 3-phosphate(2-) [PMID 25936805]
   part of: cellular response to nutrient [PMID 25936805]

Gene products: AMBRA1, ATG14, BECN1, DEPTOR, MTOR, PLD1, ULK1